Pathway figure: The energy metabolism of normal differentiated tissues and tumor or proliferating tissues
Paper: Tumor Energy Metabolism and Potential of 3-Bromopyruvate as an Inhibitor of Aerobic Glycolysis: Implications in Tumor Treatment. Tengjiao Fan, et al. Cancers (Basel). 2019 Mar;11(3):317. PMC6468516, F1

Caption: The energy metabolism of normal differentiated tissues and tumor or proliferating tissues. (A) In normal differentiated tissues, under aerobic condition, a molecule of glucose is first converted to two pyruvates via glycolysis in the cytosol, followed by undergoing TCA cycle to produce CO2 in the mitochondria. A total of 30 or 32 ATP molecules are generated during this process. Under anaerobic condition, glycolysis is preferential and less pyruvate is shifted to the oxygen-consuming mitochondria, only 2 ATP molecules are produced per molecule of glucose. (B) In tumor or proliferating tissues, mitochondrial function is still normal, but little mitochondrial oxidative phosphorylation (OXPHOS) continues in tumor cells. In order to satisfy the metabolic requirements of both energy and materials for rapidly proliferating cells, ~85% of the glucose is processed to lactate via glycolytic pyruvate even in the presence of oxygen and ~5% of the glucose is metabolized by OXPHOS. In addition, ~10% of the glucose is diverted into the upstream of pyruvate production for biosynthesis (e.g., pentose phosphate pathway, PPP).
